RDH54 (SGD:S000000277)
Organism: Saccharomyces cerevisiae S288C
Type: Gene Ontology causal activity model

Annotated activities:
- RDH54 has ATP-dependent activity, acting on DNA [direct assay, mutant phenotype: PMID 10970884, PMID 16831867]
- RDH54 has DNA translocase activity [direct assay: PMID 10970884]
- RDH54 has double-stranded DNA binding [direct assay, mutant phenotype: PMID 16831867]
- RDH54 acts in DNA geometric change [direct assay, mutant phenotype: PMID 10970884, PMID 16831867]
- RDH54 acts in meiotic sister chromatid segregation [mutant phenotype: PMID 16230461]
- RDH54 acts in DNA recombination [mutant phenotype: PMID 16831867]
- RDH54 acts in double-strand break repair via homologous recombination [mutant phenotype: PMID 42095273]
- RDH54 acts in DNA repair [mutant phenotype: PMID 16831867]
- RDH54 acts in reciprocal meiotic recombination [mutant phenotype: PMID 9409819, PMID 9409820]
- RDH54 acts in obsolete DNA duplex unwinding [direct assay, mutant phenotype: PMID 16831867]
- RDH54 acts in heteroduplex formation [direct assay: PMID 10970884]
Other statements:
- RDH54 (located in nucleus) [curator inference: PMID 16831867]